Curated chemical-gene interactions, Comparative Toxicogenomics Database
Organism: Rattus norvegicus

The compound results in decreased expression of protein:
- Ccnd1, Ccne1, Cdk2, Cdk4 (PMID 14603533)
- Tp53 (PMID 16049548)
- Vim (PMID 30310660)

The compound results in decreased expression of mRNA:
- Icam1, Nos2 (PMID 17416599)
- Pax8, Tpo (PMID 11108245)

The compound results in increased expression of mRNA:
- Fos (PMID 7539260)
- Gapdh (PMID 11108245)
- Hmox1 (PMID 9837857)

The compound results in increased expression of protein:
- Cdkn1a (PMID 14603533)
- Hmox1 (PMID 9837857)

The compound results in increased stability of mRNA:
- Hmox1 (PMID 9837857)

The compound results in decreased activity of protein:
- Mapk1 (PMID 10658192)

The compound results in increased activity of protein:
- Mapk8 (PMID 10658192)

The compound results in decreased chemical synthesis of protein:
- Pax8 (PMID 11108245)

The compound results in decreased expression of:
- Spp1 (PMID 21076490)

The compound results in decreased activity of promoter:
- Tpo (PMID 11108245)

Interactions in context:
- the compound inhibits the reaction [Cadmium Chloride results in increased expression of ABCB1] (PMID 10636889)
- the compound inhibits the reaction [Thioacetamide results in increased expression of ACTA2 protein] (PMID 15078482)
- the compound inhibits the reaction [AGT protein results in increased expression of VCAM1 mRNA] (PMID 10712386)
- the compound inhibits the reaction [AGT protein results in increased expression of VCAM1 protein] (PMID 10712386)
- the compound inhibits the reaction [lipopolysaccharide, E coli O55-B5 results in increased expression of ALDH2 mRNA] (PMID 11578593)
- [cupric chloride binds to the compound] which results in increased expression of ATF4 mRNA (PMID 20920558)
- pyrazolanthrone inhibits the reaction [[cupric chloride binds to the compound] which results in increased expression of ATF4 mRNA] (PMID 20920558)
- Acetylcysteine inhibits the reaction [[Copper co-treated with the compound] results in increased expression of BAK1 mRNA] (PMID 22085843)
- Acetylcysteine inhibits the reaction [[Copper co-treated with the compound] results in increased expression of BAK1 protein] (PMID 22085843)
- [Copper co-treated with the compound] results in increased expression of BAK1 mRNA (PMID 22085843)
- [Copper co-treated with the compound] results in increased expression of BAK1 protein (PMID 22085843)
- Acetylcysteine inhibits the reaction [[Copper co-treated with the compound] results in increased expression of BAX mRNA] (PMID 22085843)
- Acetylcysteine inhibits the reaction [[Copper co-treated with the compound] results in increased expression of BAX protein] (PMID 22085843)
- [Copper co-treated with the compound] results in increased expression of BAX mRNA (PMID 22085843)
- [Copper co-treated with the compound] results in increased expression of BAX protein (PMID 22085843)
- Acetylcysteine inhibits the reaction [[Copper co-treated with the compound] results in decreased expression of BCL2 mRNA] (PMID 22085843)
- Acetylcysteine inhibits the reaction [[Copper co-treated with the compound] results in decreased expression of BCL2 protein] (PMID 22085843)
- [Copper co-treated with the compound] results in decreased expression of BCL2 mRNA (PMID 22085843)
- [Copper co-treated with the compound] results in decreased expression of BCL2 protein (PMID 22085843)
- [cupric chloride binds to the compound] which results in decreased expression of BCL2 mRNA (PMID 20920558)
- [cupric chloride binds to the compound] which results in decreased expression of BCL2 protein (PMID 20920558)
- pyrazolanthrone inhibits the reaction [[cupric chloride binds to the compound] which results in decreased expression of BCL2 mRNA] (PMID 20920558)
- pyrazolanthrone inhibits the reaction [[cupric chloride binds to the compound] which results in decreased expression of BCL2 protein] (PMID 20920558)
- Acetylcysteine inhibits the reaction [[Copper co-treated with the compound] results in decreased expression of BCL2L1 protein] (PMID 22085843)
- [Copper co-treated with the compound] results in decreased expression of BCL2L1 protein (PMID 22085843)
- the compound inhibits the reaction [Zearalenone results in increased expression of CASP1 protein modified form] (PMID 31586597)
- Acetylcysteine inhibits the reaction [[Copper co-treated with the compound] results in increased activity of CASP3 protein] (PMID 22085843)
- Acetylcysteine inhibits the reaction [[Copper co-treated with the compound] results in increased cleavage of CASP3 protein] (PMID 22085843)
- bathocuproine sulfonate inhibits the reaction [[the compound co-treated with Copper] results in increased activity of CASP3 protein] (PMID 10941151)
- benzoylcarbonyl-aspartyl-glutamyl-valyl-aspartyl-fluoromethyl ketone inhibits the reaction [[Copper co-treated with the compound] results in increased activity of CASP3 protein] (PMID 22085843)
- [Copper co-treated with the compound] results in increased activity of CASP3 protein (PMID 22085843)
- [Copper co-treated with the compound] results in increased cleavage of CASP3 protein (PMID 22085843)
- [cupric chloride binds to the compound] which results in increased cleavage of CASP3 protein (PMID 20920558)
- MAPK1 protein affects the reaction [[Copper co-treated with the compound] results in increased activity of CASP3 protein] (PMID 22085843)
- MAPK8 protein promotes the reaction [[cupric chloride binds to the compound] which results in increased activity of CASP3 protein] (PMID 20920558)
- pyrazolanthrone inhibits the reaction [[cupric chloride binds to the compound] which results in increased cleavage of CASP3 protein] (PMID 20920558)
- [the compound co-treated with Copper] results in increased activity of CASP3 protein (PMID 10941151)
- the compound inhibits the reaction [Lipopolysaccharides results in increased expression of CASP3 protein] (PMID 28070109)
- Acetylcysteine inhibits the reaction [[Copper co-treated with the compound] results in increased cleavage of CASP7 protein] (PMID 22085843)
- [Copper co-treated with the compound] results in increased cleavage of CASP7 protein (PMID 22085843)
- [cupric chloride binds to the compound] which results in increased cleavage of CASP7 protein (PMID 20920558)
- MAPK8 protein promotes the reaction [[cupric chloride binds to the compound] which results in increased activity of CASP7 protein] (PMID 20920558)
- pyrazolanthrone inhibits the reaction [[cupric chloride binds to the compound] which results in increased cleavage of CASP7 protein] (PMID 20920558)
- Acetylcysteine inhibits the reaction [[Copper co-treated with the compound] results in increased cleavage of CASP9 protein] (PMID 22085843)
- [Copper co-treated with the compound] results in increased cleavage of CASP9 protein (PMID 22085843)
- [cupric chloride binds to the compound] which results in increased cleavage of CASP9 protein (PMID 20920558)
- MAPK8 protein promotes the reaction [[cupric chloride binds to the compound] which results in increased activity of CASP9 protein] (PMID 20920558)
- pyrazolanthrone inhibits the reaction [[cupric chloride binds to the compound] which results in increased cleavage of CASP9 protein] (PMID 20920558)
- the compound inhibits the reaction [Hydrochloric Acid results in increased expression of CCL2 mRNA] (PMID 16129981)
- the compound inhibits the reaction [Hydrochloric Acid results in increased expression of CCL2 protein] (PMID 16129981)
- the compound inhibits the reaction [Tacrolimus results in increased expression of CCL2 mRNA] (PMID 12472797)
- the compound inhibits the reaction [lipopolysaccharide, E coli O55-B5 results in increased expression of CCL20 mRNA] (PMID 11578593)
- the compound inhibits the reaction [Hydrochloric Acid results in increased expression of CCL4 mRNA] (PMID 16129981)
- the compound inhibits the reaction [Hydrochloric Acid results in increased expression of CCL4 protein] (PMID 16129981)
- the compound inhibits the reaction [Allylamine results in increased expression of CDKN1A protein] (PMID 15048878)
- SB 203580 inhibits the reaction [the compound results in increased expression of CDKN1A protein] (PMID 14603533)
- the compound inhibits the reaction [Allylamine results in increased expression of CDKN1B protein] (PMID 15048878)
- the compound inhibits the reaction [Lipopolysaccharides results in decreased expression of CLEC10A mRNA] (PMID 17342418)
- the compound inhibits the reaction [Thioacetamide results in increased expression of COL1A1 mRNA] (PMID 15078482)
- the compound inhibits the reaction [Hydrochloric Acid results in increased expression of CXCL1 mRNA] (PMID 16129981)
- the compound inhibits the reaction [Hydrochloric Acid results in increased expression of CXCL2 mRNA] (PMID 16129981)
- the compound inhibits the reaction [Hydrochloric Acid results in increased expression of CXCL2 protein] (PMID 16129981)
- Acetylcysteine inhibits the reaction [[Copper co-treated with the compound] affects the localization of CYCS protein] (PMID 22085843)
- [Copper co-treated with the compound] affects the localization of CYCS protein (PMID 22085843)
- [cupric chloride binds to the compound] which affects the localization of CYCS protein (PMID 20920558)
- pyrazolanthrone inhibits the reaction [[cupric chloride binds to the compound] which results in increased expression of DDIT3 mRNA] (PMID 20920558)
- the compound affects the reaction [bisphenol AF results in increased expression of EGFR protein] (PMID 38003411)
- the compound inhibits the reaction [pervanadate results in increased cleavage of ERBB4 protein] (PMID 9685416)
- the compound inhibits the reaction [Methotrexate results in decreased expression of FSHB protein] (PMID 34340576)
- the compound inhibits the reaction [G3BP2 protein results in increased expression of MYH7 mRNA] (PMID 28816235)
- the compound inhibits the reaction [G3BP2 protein results in increased expression of MYH7 protein] (PMID 28816235)
- the compound inhibits the reaction [G3BP2 protein results in increased expression of NPPA mRNA] (PMID 28816235)
- the compound inhibits the reaction [G3BP2 protein results in increased expression of NPPA protein] (PMID 28816235)
- the compound inhibits the reaction [G3BP2 protein results in increased expression of NPPB mRNA] (PMID 28816235)
- the compound inhibits the reaction [G3BP2 protein results in increased expression of NPPB protein] (PMID 28816235)
- the compound inhibits the reaction [[1-(4-(6-bromobenzo(1,3)dioxol-5-yl)-3a,4,5,9b-tetrahydro-3H-cyclopenta(c)quinolin-8-yl)ethanone binds to and results in increased activity of GPER1 protein] which results in increased expression of SLC1A2 protein] (PMID 22645130)
- the compound inhibits the reaction [lipopolysaccharide, E coli O55-B5 results in increased expression of HMGCS2 mRNA] (PMID 11578593)
- [cupric chloride binds to the compound] which results in increased expression of HSP90B1 mRNA (PMID 20920558)
- [cupric chloride binds to the compound] which results in increased expression of HSP90B1 protein (PMID 20920558)
- pyrazolanthrone inhibits the reaction [[cupric chloride binds to the compound] which results in increased expression of HSP90B1 mRNA] (PMID 20920558)
- [cupric chloride binds to the compound] which results in increased expression of HSPA5 mRNA (PMID 20920558)
- [cupric chloride binds to the compound] which results in increased expression of HSPA5 protein (PMID 20920558)
- pyrazolanthrone inhibits the reaction [[cupric chloride binds to the compound] which results in increased expression of HSPA5 mRNA] (PMID 20920558)
- the compound inhibits the reaction [Hydrochloric Acid results in increased expression of ICAM1 mRNA] (PMID 16129981)
- the compound inhibits the reaction [TNF protein results in increased expression of ICAM1 mRNA] (PMID 12131776)
- the compound inhibits the reaction [Paraquat results in increased expression of IKBKB protein] (PMID 26860689)
- the compound inhibits the reaction [Doxorubicin results in increased expression of IL10 mRNA] (PMID 11124598)
- the compound inhibits the reaction [IL1B protein results in increased abundance of 8-epi-prostaglandin F2alpha] (PMID 11530235)
- the compound inhibits the reaction [IL1B protein results in increased expression of NOS2 mRNA] (PMID 11530235, 8662662)
- the compound inhibits the reaction [IL1B protein results in increased expression of PTGS2 protein] (PMID 8662662)
- the compound inhibits the reaction [[IL1B protein results in increased expression of PTGS2 protein] which results in increased chemical synthesis of Dinoprostone] (PMID 11530235, 8662662)
- the compound inhibits the reaction [lipopolysaccharide, E coli O55-B5 results in increased expression of IL1B mRNA] (PMID 11578593)
- the compound inhibits the reaction [Lipopolysaccharides results in increased secretion of IL1B protein] (PMID 11970852)
- the compound inhibits the reaction [[Zearalenone co-treated with Lipopolysaccharides] results in increased expression of IL1B mRNA] (PMID 31586597)
- the compound inhibits the reaction [Zearalenone results in increased expression of IL1B protein modified form] (PMID 31586597)
- the compound inhibits the reaction [Lipopolysaccharides results in increased secretion of IL6 protein] (PMID 11970852)
- the compound inhibits the reaction [Methotrexate results in decreased expression of LHB protein] (PMID 34340576)
- the compound inhibits the reaction [lipopolysaccharide, E coli O55-B5 results in increased expression of LIF mRNA] (PMID 11578593)
- the compound inhibits the reaction [lipopolysaccharide, E coli O55-B5 results in increased expression of LIX mRNA] (PMID 11578593)
- Acetylcysteine inhibits the reaction [[Copper co-treated with the compound] results in increased phosphorylation of MAP2K4 protein] (PMID 22085843)
- [Copper co-treated with the compound] results in increased phosphorylation of MAP2K4 protein (PMID 22085843)
- 2-(2-amino-3-methoxyphenyl)-4H-1-benzopyran-4-one inhibits the reaction [[Copper co-treated with the compound] results in increased phosphorylation of MAPK1 protein] (PMID 22085843)
- Acetylcysteine inhibits the reaction [[Copper co-treated with the compound] results in increased phosphorylation of MAPK1 protein] (PMID 22085843)
- Acetylcysteine inhibits the reaction [the compound results in decreased activity of MAPK1 protein] (PMID 10658192)
- bathocuproine sulfonate inhibits the reaction [the compound results in decreased activity of MAPK1 protein] (PMID 10658192)
- [Copper co-treated with the compound] results in increased phosphorylation of MAPK1 protein (PMID 22085843)
- [cupric chloride binds to the compound] which results in increased phosphorylation of MAPK1 protein (PMID 20920558)
- Glutathione inhibits the reaction [the compound results in decreased activity of MAPK1 protein] (PMID 10658192)
- MAPK1 protein affects the susceptibility to [Copper co-treated with the compound] (PMID 22085843)
- 2-(2-amino-3-methoxyphenyl)-4H-1-benzopyran-4-one inhibits the reaction [[Copper co-treated with the compound] results in increased phosphorylation of MAPK3 protein] (PMID 22085843)
- Acetylcysteine inhibits the reaction [[Copper co-treated with the compound] results in increased phosphorylation of MAPK3 protein] (PMID 22085843)
- bathocuproine sulfonate inhibits the reaction [[the compound co-treated with Copper] results in increased activity of MAPK3 protein] (PMID 10941151)
- [Copper co-treated with the compound] results in increased phosphorylation of MAPK3 protein (PMID 22085843)
- [cupric chloride binds to the compound] which results in increased phosphorylation of MAPK3 protein (PMID 20920558)
- [the compound co-treated with Copper] results in increased activity of MAPK3 protein (PMID 10941151)
- Acetylcysteine inhibits the reaction [[Copper co-treated with the compound] results in increased phosphorylation of MAPK8 protein] (PMID 22085843)
- bathocuproine sulfonate inhibits the reaction [[the compound co-treated with Copper] results in increased activity of MAPK8 protein] (PMID 10941151)
- [Copper co-treated with the compound] results in increased phosphorylation of MAPK8 protein (PMID 22085843)
- pyrazolanthrone inhibits the reaction [[Copper co-treated with the compound] results in increased phosphorylation of MAPK8 protein] (PMID 22085843)
- [the compound co-treated with Copper] results in increased activity of MAPK8 protein (PMID 10941151)
- Acetylcysteine inhibits the reaction [[Copper co-treated with the compound] results in increased phosphorylation of MAPK9 protein] (PMID 22085843)
- [Copper co-treated with the compound] results in increased phosphorylation of MAPK9 protein (PMID 22085843)
- pyrazolanthrone inhibits the reaction [[Copper co-treated with the compound] results in increased phosphorylation of MAPK9 protein] (PMID 22085843)
- the compound inhibits the reaction [Paraquat affects the expression of MMP2 mRNA] (PMID 19272247)
- the compound inhibits the reaction [Isoproterenol results in increased expression of MYH7 mRNA] (PMID 28816235)
- the compound inhibits the reaction [Isoproterenol results in increased expression of MYH7 protein] (PMID 28816235)
- the compound inhibits the reaction [Methotrexate results in decreased expression of NFE2L2 protein] (PMID 34340576)
- the compound inhibits the reaction [lipopolysaccharide, E coli O55-B5 results in increased expression of NFKB1 mRNA] (PMID 11578593)
- the compound inhibits the reaction [Lipopolysaccharides affects the localization of NFKB1 protein] (PMID 11970852)
- the compound inhibits the reaction [Lipopolysaccharides results in increased activity of NFKB1 protein] (PMID 11286985)
- the compound inhibits the reaction [Ammonium Chloride results in increased degradation of NFKBIA protein] (PMID 11923223)
- the compound inhibits the reaction [Cadmium Chloride results in increased degradation of NFKBIA protein] (PMID 10636889)
- the compound inhibits the reaction [Lipopolysaccharides results in increased phosphorylation of NFKBIA protein] (PMID 17342418)
- the compound inhibits the reaction [Paraquat results in increased expression of NFKBIA protein] (PMID 26860689)
- the compound inhibits the reaction [pentaacetyl geniposide results in increased expression of NGF mRNA] (PMID 17651887)
- the compound inhibits the reaction [pentaacetyl geniposide results in increased expression of NGF protein] (PMID 17651887)
- the compound inhibits the reaction [pentaacetyl geniposide results in increased expression of NGFR mRNA] (PMID 17651887)
- the compound inhibits the reaction [pentaacetyl geniposide results in increased expression of NGFR protein] (PMID 17651887)
- the compound inhibits the reaction [Ammonium Chloride results in increased expression of NOS2 protein] (PMID 11923223)
- the compound inhibits the reaction [Gentamicins results in increased expression of NOS2 protein] (PMID 16925772)
- the compound inhibits the reaction [Lipopolysaccharides results in increased expression of NOS2 mRNA] (PMID 17342418)
- the compound inhibits the reaction [Ozone results in increased expression of NOS2 protein] (PMID 9788894)
- the compound inhibits the reaction [[Ozone results in increased expression of NOS2 protein] which results in increased chemical synthesis of Nitric Oxide] (PMID 9788894)
- the compound inhibits the reaction [Pyruvaldehyde results in increased expression of NOS2 protein] (PMID 20621070)
- the compound inhibits the reaction [Isoproterenol results in increased expression of NPPA mRNA] (PMID 28816235)
- the compound inhibits the reaction [Isoproterenol results in increased expression of NPPA protein] (PMID 28816235)
- the compound inhibits the reaction [Isoproterenol results in increased expression of NPPB mRNA] (PMID 28816235)
- the compound inhibits the reaction [Isoproterenol results in increased expression of NPPB protein] (PMID 28816235)
- bathocuproine sulfonate inhibits the reaction [the compound results in decreased expression of PAX8 mRNA] (PMID 11108245)
- PAX8 protein inhibits the reaction [the compound results in decreased activity of TPO promoter] (PMID 11108245)
- the compound inhibits the reaction [bisphenol AF results in increased expression of PCNA protein] (PMID 38003411)
- the compound inhibits the reaction [Methotrexate results in increased expression of PROK2 protein] (PMID 34340576)
- the compound inhibits the reaction [bisphenol AF results in increased expression of PTGS2 protein] (PMID 38003411)
- the compound inhibits the reaction [lead acetate results in decreased expression of RBBP4 mRNA] (PMID 37866543)
- the compound inhibits the reaction [lead acetate results in decreased expression of RBBP4 protein] (PMID 37866543)
- the compound inhibits the reaction [Lipopolysaccharides affects the localization of REL protein] (PMID 11970852)
- the compound inhibits the reaction [Paraquat results in increased expression of REL protein] (PMID 26860689)
- the compound inhibits the reaction [bisphenol AF results in increased expression of RELA protein] (PMID 38003411)
- the compound inhibits the reaction [Gentamicins results in increased expression of RELA protein] (PMID 16925772)
- the compound inhibits the reaction [lead acetate results in increased expression of RELA protein] (PMID 37866543)
- the compound inhibits the reaction [Lipopolysaccharides affects the localization of RELA protein] (PMID 11970852)
- the compound inhibits the reaction [Paraquat results in increased expression of RELA protein] (PMID 26860689)
- the compound inhibits the reaction [Pyruvaldehyde affects the localization of RELA protein] (PMID 20621070)
- the compound inhibits the reaction [Pyruvaldehyde results in increased activity of RELA protein] (PMID 20621070)
- the compound inhibits the reaction [Zearalenone results in increased phosphorylation of and affects the localization of RELA protein] (PMID 31586597)
- the compound inhibits the reaction [Lipopolysaccharides affects the localization of RELB protein] (PMID 11970852)
- the compound inhibits the reaction [Lipopolysaccharides results in decreased expression of SFTPC protein] (PMID 28070109)
- the compound inhibits the reaction [Raloxifene Hydrochloride results in increased expression of SLC1A2 mRNA] (PMID 24782323)
- the compound inhibits the reaction [Raloxifene Hydrochloride results in increased expression of SLC1A2 protein] (PMID 24782323)
- the compound inhibits the reaction [Raloxifene Hydrochloride results in increased expression of SLC1A3 mRNA] (PMID 24782323)
- the compound inhibits the reaction [Raloxifene Hydrochloride results in increased expression of SLC1A3 protein] (PMID 24782323)
- the compound inhibits the reaction [lipopolysaccharide, E coli O55-B5 results in increased expression of STAT3 mRNA] (PMID 11578593)
- the compound affects the reaction [Doxorubicin results in increased expression of TGFB1 mRNA] (PMID 11124598)
- the compound inhibits the reaction [Paraquat affects the expression of TGFB1 mRNA] (PMID 19272247)
- the compound inhibits the reaction [Paraquat results in increased expression of and results in increased secretion of TGFB1 protein] (PMID 26860689)
- the compound inhibits the reaction [Paraquat results in increased expression of TGFB1 mRNA] (PMID 19639047)
- the compound inhibits the reaction [Paraquat results in increased expression of TGFB1 protein] (PMID 19639047)
- the compound inhibits the reaction [Tacrolimus results in increased expression of TGFB1 mRNA] (PMID 12472797)
- the compound inhibits the reaction [Paraquat results in increased expression of TIMP1 mRNA] (PMID 19272247)
- the compound inhibits the reaction [Tacrolimus results in increased expression of TIMP1 mRNA] (PMID 12472797)
- the compound inhibits the reaction [Thioacetamide results in increased expression of TIMP2 protein] (PMID 15078482)
- the compound inhibits the reaction [Hydrochloric Acid results in increased expression of TNF mRNA] (PMID 16129981)
- the compound inhibits the reaction [lipopolysaccharide, E coli O55-B5 results in increased expression of TNF mRNA] (PMID 11578593)
- the compound inhibits the reaction [Lipopolysaccharides results in increased secretion of TNF protein] (PMID 11970852)
- the compound inhibits the reaction [[Zearalenone co-treated with Lipopolysaccharides] results in increased expression of TNF mRNA] (PMID 31586597)
- the compound inhibits the reaction [Zearalenone results in increased expression of TNF protein] (PMID 31586597)
- bathocuproine sulfonate inhibits the reaction [the compound results in decreased expression of TPO mRNA] (PMID 11108245)

Effects on cell and tissue processes:
- the compound inhibits the reaction [[Paraquat affects 4-hydroxyproline metabolic process] which results in increased abundance of Hydroxyproline], in Lung (PMID 26860689)
- Heparin inhibits the reaction [the compound results in increased apoptotic DNA fragmentation], in Mesangial Cells (PMID 10469363)
- the compound results in increased apoptotic DNA fragmentation, in Mesangial Cells (PMID 10469363)
- Heparin inhibits the reaction [the compound results in increased apoptotic process], in Mesangial Cells (PMID 10469363)
- the compound inhibits the reaction [cobaltous chloride results in increased apoptotic process], in PC12 Cells (PMID 19156866)
- the compound results in increased apoptotic process, in Mesangial Cells (PMID 10469363)
- the compound inhibits the reaction [bisphenol AF results in increased cell population proliferation], in Prostate (PMID 38003411)
- the compound inhibits the reaction [[bisphenol AF results in increased cell population proliferation] which results in increased expression of PCNA protein], in Prostate (PMID 38003411)
- the compound inhibits the reaction [G3BP2 protein results in decreased cytoplasmic sequestering of NF-kappaB], in Myocytes, Cardiac, Cells, Cultured (PMID 28816235)
- the compound inhibits the reaction [Isoproterenol results in decreased cytoplasmic sequestering of NF-kappaB], in Myocytes, Cardiac, Cells, Cultured (PMID 28816235)
- the compound inhibits the reaction [Lipopolysaccharides inhibits the reaction [15-Hydroxy-11 alpha,9 alpha-(epoxymethano)prosta-5,13-dienoic Acid results in increased muscle contraction]], in Aorta (PMID 28138957)
- the compound inhibits the reaction [Raloxifene Hydrochloride inhibits the reaction [15-Hydroxy-11 alpha,9 alpha-(epoxymethano)prosta-5,13-dienoic Acid results in increased muscle contraction]], in Aorta (PMID 28138957)
- the compound inhibits the reaction [Lipopolysaccharides results in increased positive regulation of apoptotic process], in Alveolar Epithelial Cells, Cells, Cultured (PMID 28070109)
- the compound inhibits the reaction [[Zearalenone co-treated with Lipopolysaccharides] results in increased positive regulation of cell death], in Insulin-Secreting Cells, Cell Line, Tumor (PMID 31586597)
- the compound inhibits the reaction [G3BP2 protein results in increased positive regulation of cell size], in Myocytes, Cardiac, Cells, Cultured (PMID 28816235)
- the compound inhibits the reaction [Isoproterenol results in increased positive regulation of cell size], in Myocytes, Cardiac, Cells, Cultured (PMID 28816235)
- the compound inhibits the reaction [Zearalenone results in increased positive regulation of inflammatory response], in Insulin-Secreting Cells, Cell Line, Tumor (PMID 31586597)
- the compound inhibits the reaction [S100B protein promotes the reaction [Thioacetamide results in increased positive regulation of NAD(P)H oxidase activity]], in Astrocytes (PMID 34792689)
- the compound inhibits the reaction [G3BP2 protein results in increased positive regulation of NF-kappaB transcription factor activity], in Myocytes, Cardiac, Cells, Cultured (PMID 28816235)
- the compound inhibits the reaction [Isoproterenol results in increased positive regulation of NF-kappaB transcription factor activity], in Myocytes, Cardiac, Cells, Cultured (PMID 28816235)
- the compound results in decreased positive regulation of NF-kappaB transcription factor activity, in Astrocytes, Cells, Cultured (PMID 24782323)
- the compound inhibits the reaction [Zearalenone results in increased positive regulation of protein import into nucleus], in Insulin-Secreting Cells, Cell Line, Tumor (PMID 31586597)
- the compound inhibits the reaction [[Zearalenone results in increased positive regulation of protein import into nucleus] which affects the localization of RELA protein], in Insulin-Secreting Cells, Cell Line, Tumor (PMID 31586597)
- the compound promotes the reaction [G3BP2 protein results in increased positive regulation of protein import into nucleus], in Myocytes, Cardiac, Cells, Cultured (PMID 28816235)
- the compound promotes the reaction [[G3BP2 protein results in increased positive regulation of protein import into nucleus] which affects the localization of RELA protein], in Myocytes, Cardiac, Cells, Cultured (PMID 28816235)
- the compound promotes the reaction [Isoproterenol results in increased positive regulation of protein import into nucleus], in Myocytes, Cardiac, Cells, Cultured (PMID 28816235)
- the compound promotes the reaction [[Isoproterenol results in increased positive regulation of protein import into nucleus] which affects the localization of RELA protein], in Myocytes, Cardiac, Cells, Cultured (PMID 28816235)
- the compound affects progesterone secretion, in Serum (PMID 30310660)
- [the compound affects progesterone secretion] which results in decreased abundance of Progesterone, in Serum (PMID 30310660)
- the compound affects the reaction [[Dibutyl Phthalate affects progesterone secretion] which affects the abundance of Progesterone], in Serum (PMID 30310660)
- the compound inhibits the reaction [[Methotrexate affects testosterone biosynthetic process] which results in decreased abundance of Testosterone], in Serum (PMID 34340576)

Compound: pyrrolidine dithiocarbamic acid (MeSH C020972)
